A lipid-related gene of Mus musculus (LIPID MAPS Proteome Database).

GO function: inositol monophosphate 1-phosphatase activity (ISA); protein homodimerization activity (ISO)
GO process: inositol metabolic process (TAS); inositol phosphate dephosphorylation (ISO); phosphatidylinositol phosphorylation (IEA)
GO component: cytoplasm (ISO)
Domains: Inositol monophosphatase, Lithium-sensitive; Inositol monophosphatase, conserved site; Inositol monophosphatase, metal-binding site; Inositol_monophosphatase

This is Impa2, inositol (myo)-1(or 4)-monophosphatase 2 (Mus musculus).